Complex: PKA RIbeta holoenzyme
Species: Mus musculus
Database: CORUM
Functions: cAMP-dependent protein kinase activity; protein kinase activity
Purification: x-ray crystallography
Reference: PMID 22797896

Subunits (2):
- Prkaca (protein kinase, cAMP dependent, catalytic, alpha): cAMP-dependent protein kinase catalytic subunit alpha 
- Prkar1b (protein kinase, cAMP dependent regulatory, type I beta): cAMP-dependent protein kinase type I-beta regulatory subunit
